Organism: Homo sapiens

Regulation collected from pathway and interaction resources:
- FOXP3 (Forkhead box protein P3) regulates transcription of [this gene product] [HTRIdb; PMID 20554955]
- Binding partners, no direction known: CLEC4C [HuRI, IntAct; PMID 32296183]; EDA [HuRI, IntAct; PMID 25416956, 31515488, 32296183]; FIBCD1 [HuRI, IntAct; PMID 25416956, 32296183]; KLRC1 [HuRI, IntAct; PMID 25416956, 32296183]; LDLRAD1 [HuRI, IntAct; PMID 25416956, 31515488, 32296183]; MYD88 [HINT, InnateDB; PMID 22485159]; SMIM3 [HuRI, IntAct; PMID 25416956, 32296183]; STX1A [HuRI, IntAct; PMID 32296183]; TLR4 [InnateDB, SPIKE; PMID 22485159, 11544529]; USP7 [InnateDB, Lit-BM-17; PMID 21988832]

Intercellular roles and location: intracellular, plasma membrane, transmembrane

Target: MAL
Identifier: P21145
Protein name: Myelin and lymphocyte protein